oxyphylla A
Mus musculus, Comparative Toxicogenomics Database, MeSH C000624958

Oxyphylla A results in increased phosphorylation of protein:
- Akt1, Gsk3b (PMID 35024177)
- Creb1, Prkaca (PMID 39233265)

Oxyphylla A results in increased expression of protein:
- Hmox1, Nfe2l2, Nqo1 (PMID 35024177)

Oxyphylla A results in decreased expression of protein:
- App, Keap1 (PMID 35024177)

Interactions in context:
- [oxyphylla A results in decreased expression of APP protein] which results in decreased expression of amyloid beta-protein (1-40) (PMID 35024177)
- [oxyphylla A results in decreased expression of APP protein] which results in decreased expression of amyloid beta-protein (1-42) (PMID 35024177)
